Reaction: an L-alpha-amino acid (MNXM381) + Carboxylate (MNXM739615) = an N-acyl-L-amino acid (MNXM5839) + H2O (WATER)
Not balanced or not checked.
Compounds:
- an L-alpha-amino acid (MNXM381; chebi:59869), C2H4NO2*, charge 0, SMILES [*][C@H]([NH3+])C(=O)[O-]
- Carboxylate (MNXM739615; keggC:C00060), CO2*, charge -1, SMILES [*]C(=O)[O-]
- an N-acyl-L-amino acid (MNXM5839; chebi:59874), C3H2NO3*2, charge -1, SMILES [*]C(=O)N[C@@H]([*])C(=O)[O-]
- H2O (WATER; mnx:WATER), H2O, charge 0, SMILES [H]O[H]

The same reaction in each source database:
- KEGG: N-Acyl-L-amino acid + H2O <=> Carboxylate + L-Amino acid

Names: N-acyl-L-amino-acid amidohydrolase; N-acyl-aliphatic-L-amino acid amidohydrolase
EC numbers: 3.5.1.14 (N-acyl-aliphatic-L-amino acid amidohydrolase)
Source identifiers: KEGG R01263
MetaNetX MNXR147202
